caprin1a (ZFIN:ZDB-GENE-040801-226)
Organism: Danio rerio
Type: Gene Ontology causal activity model

Annotated activities:
- caprin1a has calcium ion binding [direct assay: PMID 25331957]
- caprin1a has identical protein binding [direct assay: PMID 25331957]